stevioside
Mus musculus, Comparative Toxicogenomics Database, MeSH C012043

Interactions in context:
- stevioside affects the reaction [[LEP protein co-treated with LDLR protein] affects the expression of ACOX1 mRNA] (PMID 25554529)
- stevioside affects the reaction [[LEP protein co-treated with LDLR protein] affects the expression of CAT mRNA] (PMID 25554529)
- stevioside affects the reaction [[LEP protein co-treated with LDLR protein] affects the expression of CPT1A mRNA] (PMID 25554529)
- stevioside affects the reaction [[LEP protein co-treated with LDLR protein] affects the expression of DGAT2 mRNA] (PMID 25554529)
- stevioside affects the reaction [[LEP protein co-treated with LDLR protein] affects the expression of FOXO1 mRNA] (PMID 25554529)
- stevioside affects the reaction [[LEP protein co-treated with LDLR protein] affects the expression of G6PC1 mRNA] (PMID 25554529)
- stevioside affects the reaction [[LEP protein co-treated with LDLR protein] affects the expression of INSR mRNA] (PMID 25554529)
- stevioside affects the reaction [[LEP protein co-treated with LDLR protein] affects the expression of IRS1 mRNA] (PMID 25554529)
- stevioside affects the reaction [[LEP protein co-treated with LDLR protein] affects the expression of IRS2 mRNA] (PMID 25554529)
- stevioside affects the reaction [[LEP protein co-treated with LDLR protein] affects the expression of LIPC mRNA] (PMID 25554529)
- stevioside affects the reaction [[LEP protein co-treated with LDLR protein] affects the expression of MTOR mRNA] (PMID 25554529)
- stevioside affects the reaction [[LEP protein co-treated with LDLR protein] affects the expression of NFKB1 mRNA] (PMID 25554529)
- stevioside affects the reaction [[LEP protein co-treated with LDLR protein] affects the expression of NFKBIA mRNA] (PMID 25554529)
- stevioside affects the reaction [[LEP protein co-treated with LDLR protein] affects the expression of PCK1 mRNA] (PMID 25554529)
- stevioside affects the reaction [[LEP protein co-treated with LDLR protein] affects the expression of PLIN2 mRNA] (PMID 25554529)
- stevioside affects the reaction [[LEP protein co-treated with LDLR protein] affects the expression of PPARA mRNA] (PMID 25554529)
- stevioside affects the reaction [[LEP protein co-treated with LDLR protein] affects the expression of PPARD mRNA] (PMID 25554529)
- stevioside affects the reaction [[LEP protein co-treated with LDLR protein] affects the expression of PPARGC1A mRNA] (PMID 25554529)
- stevioside affects the reaction [[LEP protein co-treated with LDLR protein] affects the expression of PPARG mRNA] (PMID 25554529)
- stevioside affects the reaction [[LEP protein co-treated with LDLR protein] affects the expression of SCD1 mRNA] (PMID 25554529)
- stevioside affects the reaction [[LEP protein co-treated with LDLR protein] affects the expression of SIRT1 mRNA] (PMID 25554529)
- stevioside affects the reaction [[LEP protein co-treated with LDLR protein] affects the expression of SLC27A1 mRNA] (PMID 25554529)
- stevioside affects the reaction [[LEP protein co-treated with LDLR protein] affects the expression of SLC2A2 mRNA] (PMID 25554529)
- stevioside affects the reaction [[LEP protein co-treated with LDLR protein] affects the expression of SOD2 mRNA] (PMID 25554529)
